Text mining of the figure suggests these Homo sapiens genes: MYCBP2, PLEKHB1, RASSF5, RAP1A, RABGEF1, TERF2IP, RAP1B, ERVK-8, ERVK-10, ERVK-9, ERVK-21, ERVK-18, ERVK-25, ERVK-24, ERVK-19

Caption: Cell-cell signaling induces ICEBs1. The pathway by which cell-cell signaling regulates ICEBs1 gene expression is shown. Arrows indicate positive regulatory effects. Lines with cross bars indicate negative regulatory effects. Proteins and peptides are shown with a brief explanation of their role or activity. The PhrI signaling peptide is likely either a pentapeptide () or hexapeptide () with sequence (A)DRVGA.
Paper: Integrative and Conjugative Elements (ICEs): What They Do and How They Work. Christopher M. Johnson, et al. Annu Rev Genet. ;49:577-601. PMC5180612, F4
Pathway figure: Cell-cell signaling induces ICEBs1
